Reaction: octadecenoate + sn-glycerol 3-phosphate = 1-octadec-11-enoyl-sn-glycerol 3-phosphate + H2O
Not balanced or not checked.
Compounds:
- octadecenoate (MNXM65309; chebi:78049), CO2*, charge -1, SMILES [*]C(=O)[O-]
- sn-glycerol 3-phosphate (MNXM66; chebi:57597), C3H7O6P, charge -2, SMILES O=P([O-])([O-])OC[C@H](O)CO
- 1-octadec-11-enoyl-sn-glycerol 3-phosphate (MNXM732146; seedM:cpd15328)
- H2O (WATER; mnx:WATER), H2O, charge 0, SMILES [H]O[H]

The same reaction in each source database:
- ModelSEED: H2O + 1-octadec-11-enoyl-sn-glycerol 3-phosphate = 2 H+ + Glycerol-3-phosphate + octadecenoate

Names: Lysophospholipase L1 (2-acylglycerophosphotidate, n-C18:1) (periplasm); LPLIPAL1A181pp; Lysophospholipase L1 (2-acylglycerophosphotidate, n-C18:1); lysophospholipase
EC numbers: 3.1.1.5 (lysophospholipase)
Source identifiers: ModelSEED rxn08802
MetaNetX MNXR135846
